Regulator: CDYL2 (chromodomain Y like 2)
Species: Homo sapiens
Database: CollecTRI2
Regulator class: transcription cofactor
Content: signed links from curated resources and from text mining of abstracts (ExTRI2); counts in brackets are statements of an increase or a decrease

Repressed targets (1):
- SLC7A6 (solute carrier family 7 member 6): ExTRI2 (0 up, 2 down); PMID 35314791
